Complex: SMAD3-SMAD4 complex
Organism: Mus musculus
Complex Portal accession: CPX-3286
Also called: Smad3/Smad4 transcription factor complex
Assembly: Heterotrimer

A transcription factor complex which binds to the promoters of target genes and recruits co-activators and histone acetyltransferases, such as p300, CBP and P300/CBP-associated factor, facilitating transcription. In response to TGF-beta/activin-family protein binding, TGF-beta type II receptors phosphorylate TGF-beta type I receptors (Alk4, 5 and 7) which in turn phosphorylates Smad3 on Ser-423 and Ser-425. This enables binding to Smad4 to form heteromeric Smad complexes that enter the nucleus to initiate gene transcription. Because of their relatively low DNA-binding affinity, Smad complexes interact with a wide variety of DNA-binding proteins. Crosstalk with other signalling pathways and interaction with other DNA-binding cofactors define the specific binding patterns of Smads; in addition, interaction with coactivators/corepressors modulates their transcriptional activity.

Properties: Preferential formation of the regulatory R-Smad/Smad4 heterotrimer over the R-Smad homotrimer is largely enthalpy driven, contributed by the unique presence of strong electrostatic interactions within the heterotrimeric interfaces. These electrostatic interactions exist only in the heterotrimer due to specific charged residues in the Smad4 subunit, Asp-493 and Arg-378, mediating complementary electrostatic interactions with the neighboring R-Smad subunits.

Gene Ontology: transcription, DNA-templated (GO:0006351); transforming growth factor beta receptor signaling pathway (GO:0007179); sequence-specific DNA binding transcription factor activity (GO:0003700); double-stranded DNA binding (GO:0003690); heteromeric SMAD protein complex (GO:0071144); activin receptor signaling pathway (GO:0032924)

Components:
- Smad4 (SMAD family member 4, UniProt P97471), 1 copy
- Smad3 (SMAD family member 3, UniProt Q8BUN5), 2 copies

Evidence: physical interaction evidence used in manual assertion (ECO:0000353); intact:EBI-6904014
References: PMID 16322555